S-Acetyldihydrolipoamide
KEGG compound C01136
Also called: 6-S-Acetyldihydrolipoamide

## Properties
  Formula: C10H19NO2S2
  Exact mass: 249.0857
  Mol weight: 249.40

## Classification
  Lipids > FA  Fatty acyls > FA08 Fatty amides > FA0801 Primary amides

## Cross-references
  PubChem: 4367
  ChEBI: 16807
  LIPIDMAPS: LMFA08010023
  NIKKAJI: J2.731.632H
